Mir99b (MGI:MGI:2676913)
GO-CAM causal activity model. Organism: Mus musculus.

Annotated activities:
- Mir99b acts causally upstream of or within sensory perception of sound [expression pattern: PMID 23646144]